MNXR197510: reaction in the MetaNetX namespace

Reaction: (5E)-3-amino-4-sulfanyl-5-(sulfanylmethylidene)pyrrolidin-2-one + CO2 = 4-amino-2-(methanethioyl)-5-oxo-3-sulfanylpyrrolidine-2-carboxylate
Mass and charge balanced.
Compounds:
- (5E)-3-amino-4-sulfanyl-5-(sulfanylmethylidene)pyrrolidin-2-one (MNXM1368559; seedM:cpd35056), C5H8N2OS2, charge 0, SMILES [NH3+]C1C(=O)NC(C=S)C1[S-]
- CO2 (MNXM13; chebi:16526), CO2, charge 0, SMILES O=C=O
- 4-amino-2-(methanethioyl)-5-oxo-3-sulfanylpyrrolidine-2-carboxylate (MNXM164286; metacycM:CPD-18203), C6H8N2O3S2, charge 0, SMILES [NH3+]C1C(=O)NC(C=S)(C(=O)[O-])C1S

The same reaction in each source database:
- ModelSEED rxn43731: H+ + 4-amino-2-(methanethioyl)-5-oxo-3-sulfanylpyrrolidine-2-carboxylate = CO2 + (5E)-3-amino-4-sulfanyl-5-(sulfanylmethylidene)pyrrolidin-2-one
